Pathway figure: Proposed extracellular electron transfer (EET) pathways (Mtr pathway) in S
Paper: Catabolic and regulatory systems in Shewanella oneidensis MR-1 involved in electricity generation in microbial fuel cells. Atsushi Kouzuma, et al. Front Microbiol. 2015;6:609. PMC4468914, F1

Caption: Proposed extracellular electron transfer (EET) pathways (Mtr pathway) in S. oneidensis MR-1 involved in direct EET (A) and mediated EET (B). OM, outer membrane; IM, inner membrane; MQH2, reduced form of menaquinone; MQ, oxidized form of menaquinone.
